Blood-based neuroinflammation markers
Homo sapiens pathway, WikiPathways WP5548
Classified as: cytokine and chemokine mediated signaling pathway; nervous system disease pathway; blood cell; immune system disease pathway; long COVID

This figure presents a comprehensive overview of molecular markers associated with neuroinflammation, specifically focusing on potential blood-based markers. Markers are organized by biological function and relevance to specific neuroimmune processes. The markers are grouped into seven categories, including systemic innate-immune mediators; blood–brain barrier (BBB) disruption and vascular endothelial injury; glial activation, which is subdivided into astrocyte and microglial activation; neuromodulators and neuropeptides; neuronal injury markers; the neurotoxic metabolite quinolinic acid, a neuroactive product of the kynurenine pathway; and neurotrophic factors.


Also drawn, without a connecting line: (TREM2, TREM1, TSPO); (GRN, BDNF, ADM); (OLR1, GFAP, S100B); (TAC1, DBI); (CCL23, CX3CL1, CCL5, CCL2, CCL11); (TNF, IL1B, IL6); (CHI3L1, GFAP, S100B); NEFL; Quinolinic acid; CRP

Gene products (22): CCL23, TAC1, CHI3L1, DBI, CX3CL1, OLR1, TNF, GFAP, TREM2, CCL5, CCL2, TREM1, S100B, GRN, NEFL, CCL11, BDNF, CRP, TSPO, IL1B, ADM, IL6

Small molecules: Quinolinic acid (CHEBI:16675)

Linked pathways: Kynurenine pathway
Diagram labels: Neuroinflammation markers; Systemic innate-immune mediators; Neuromodulators and neuropeptides; Neuronal injury markers; Kynurenine pathway metabolites; Chemokines; Cytokines; Acute-phase proteins; Glial activation; Neurotrophic factors; BBB disruption & vascular endothelial injury; Microglial activation; Astrocyte activation
Literature for components:
- CCL23: PMID 33063745
- TAC1: PMID 23819099
- CHI3L1: PMID 21562723, 39456697, 32920471
- DBI: PMID 32705487
- CX3CL1: PMID 39456697, 18378084
- OLR1: PMID 39576412
- Quinolinic acid: PMID 19526301, 24089628
- GFAP: PMID 39456697, 30611668
- TREM2: PMID 29685286, 39456697
- CCL5: PMID 33063745
- CCL2: PMID 16307829
- TREM1: PMID 38050264
- S100B: PMID 20105309, 38058025, 30611668
- GRN: PMID 30862089, 23041626
- NEFL: PMID 39456697, 31961243
- CCL11: PMID 35690992
- BDNF: PMID 35749045, 16783499
- CRP: PMID 23018453
- TSPO: PMID 25345894
- ADM: PMID 23968191
References:
- Galimberti D et al. (2006) Serum MCP-1 levels are increased in mild cognitive impairment and mild Alzheimer's disease. Neurobiol Aging. PMID 16307829
- Asgarzadeh A et al. (2022) Serum Brain-Derived Neurotrophic Factor (BDNF) in COVID-19 Patients and its Association with the COVID-19 Manifestations. J Mol Neurosci. PMID 35749045
- Conti E et al. (2021) Serum DBI and biomarkers of neuroinflammation in Alzheimer's disease and delirium. Neurol Sci. PMID 32705487
- Nazarinia D et al. (2022) Eotaxin-1 (CCL11) in neuroinflammatory disorders and possible role in COVID-19 neurologic complications. Acta Neurol Belg. PMID 35690992
- Yasutake C et al. (2006) Serum BDNF, TNF-alpha and IL-1beta levels in dementia patients: comparison between Alzheimer's disease and vascular dementia. Eur Arch Psychiatry Clin Neurosci. PMID 16783499
- Hsuchou H et al. (2012) C-reactive protein increases BBB permeability: implications for obesity and neuroinflammation. Cell Physiol Biochem. PMID 23018453
- Martens LH et al. (2012) Progranulin deficiency promotes neuroinflammation and neuron loss following toxin-induced injury. J Clin Invest. PMID 23041626
- Vergallo A et al. (2020) Association of plasma YKL-40 with brain amyloid-β levels, memory performance, and sex in subjective memory complainers. Neurobiol Aging. PMID 32920471
- Gayger-Dias V et al. (2023) How S100B crosses brain barriers and why it is considered a peripheral marker of brain injury. Exp Biol Med (Maywood). PMID 38058025
- Lewis KM et al. (2013) Blocking neurogenic inflammation for the treatment of acute disorders of the central nervous system. Int J Inflam. PMID 23819099
- Yue Hu et al. (2024) Lectin-Like Oxidized Low-Density Lipoprotein Receptor-1 (LOX-1): A Potential Therapeutic Target in Ischemic Stroke Transl Stroke Res. PMID 39576412
- Lu Q et al. (2023) TREM1 as a novel prognostic biomarker and tumor immune microenvironment evaluator in glioma. Medicine (Baltimore). PMID 38050264
- Vacinova G et al. (2021) Regulated upon activation, normal T cell expressed and secreted (RANTES) levels in the peripheral blood of patients with Alzheimer's disease. Neural Regen Res. PMID 33063745
- Braidy N et al. (2009) Mechanism for quinolinic acid cytotoxicity in human astrocytes and neurons. Neurotox Res. PMID 19526301
- Bekris LM et al. (2018) Soluble TREM2 and biomarkers of central and peripheral inflammation in neurodegenerative disease. J Neuroimmunol. PMID 29685286
- Chaves ML et al. (2010) Serum levels of S100B and NSE proteins in Alzheimer's disease patients. J Neuroinflammation. PMID 20105309
- Lugo-Huitrón R et al. . PMID 24089628
- Srpova B et al. (2021) Serum neurofilament light chain reflects inflammation-driven neurodegeneration andpredicts delayed brain volume loss in early stage of multiple sclerosis. Mult Scler. PMID 31961243
- Liu GJ et al. (2014) The 18 kDa translocator protein, microglia and neuroinflammation. Brain Pathol. PMID 25345894
- Domingues C et al. (2017) Impact of Cytokines and Chemokines on Alzheimer's Disease Neuropathological Hallmarks. Curr Alzheimer Res. PMID 28317487
- Kim TS et al. (2008) Changes in the levels of plasma soluble fractalkine in patients with mild cognitive impairment and Alzheimer's disease. Neurosci Lett. PMID 18378084
- Mendsaikhan A et al. (2019) Microglial Progranulin: Involvement in Alzheimer's Disease and Neurodegenerative Diseases. Cells. PMID 30862089
- Choi J et al. (2011) Plasma level of chitinase 3-like 1 protein increases in patients with early Alzheimer's disease. J Neurol. PMID 21562723
- Liu J et al. (2014) Correlation of adrenomedullin gene expression in peripheral blood leukocytes with severity of ischemic stroke. Int J Neurosci. PMID 23968191
- Dhauria M et al. (2024) Blood-Based Biomarkers in Alzheimer's Disease: Advancing Non-Invasive Diagnostics and Prognostics. Int J Mol Sci. PMID 39456697
- Carter SF et al. (2019) Astrocyte Biomarkers in Alzheimer's Disease. Trends Mol Med. PMID 30611668
- Zhilu Sun et al. (2025) Exploring OLR1-mediated inflammatory mechanisms in the hematoma microenvironment of acute intracerebral hemorrhage https://doi.org/10.1016/j.neuroscience.2025.03.035.